EC 3.2.1.106: mannosyl-oligosaccharide glucosidase

Reaction catalysed:
- N(4)-(alpha-D-Glc-(1->2)-alpha-D-Glc-(1->3)-alpha-D-Glc-(1->3)-alpha-D-Man-(1->2)-alpha-D-Man-(1->2)-alpha-D-Man-(1->3)-[alpha-D-Man-(1->2)-alpha-D-Man-(1->3)-[alpha-D-Man-(1->2)-alpha-D-Man-(1->6)]-alpha-D-Man-(1->6)]-beta-D-Man-(1->4)-beta-D-GlcNAc-(1->4)-beta-D-GlcNAc)-L-asparaginyl-[protein] + H2O = N(4)-(alpha-D-Glc-(1->3)-alpha-D-Glc-(1->3)-alpha-D-Man-(1->2)-alpha-D-Man-(1->2)-alpha-D-Man-(1->3)-[alpha-D-Man-(1->2)-alpha-D-Man-(1->3)-[alpha-D-Man-(1->2)-alpha-D-Man-(1->6)]-alpha-D-Man-(1->6)]-beta-D-Man-(1->4)-beta-D-GlcNAc-(1->4)-beta-D-GlcNAc)-L-asparaginyl-[protein] + beta-D-glucose
Other names: Glc3Man9NAc2 oligosaccharide glucosidase; processing A-glucosidase I
Comments:
- This enzyme catalyzes the first step in the processing of the N-glycan tetradecasaccharide precursor Glc3Man9GlcNAc2, which takes place in the endoplasmic reticulum, by removing the distal alpha-1,2-linked glucose residue.
- This and subsequent processing steps are required before complex N-glycans can be synthesized.
Class: Hydrolases (EC 3.-.-.-) > Glycosylases (EC 3.2.-.-) > Glycosidases, i.e. enzymes hydrolyzing O- and S-glycosyl compounds (EC 3.2.1.-)
Rhea reactions: N(4)-(alpha-D-Glc-(1->2)-alpha-D-Glc-(1->3)-alpha-D-Glc-(1->3)-alpha-D-Man-(1->2)-alpha-D-Man-(1->2)-alpha-D-Man-(1->3)-[alpha-D-Man-(1->2)-alpha-D-Man-(1->3)-[alpha-D-Man-(1->2)-alpha-D-Man-(1->6)]-alpha-D-Man-(1->6)]-beta-D-Man-(1->4)-beta-D-GlcNAc-(1->4)-beta-D-GlcNAc)-L-asparaginyl-[protein] + H2O = N(4)-(alpha-D-Glc-(1->3)-alpha-D-Glc-(1->3)-alpha-D-Man-(1->2)-alpha-D-Man-(1->2)-alpha-D-Man-(1->3)-[alpha-D-Man-(1->2)-alpha-D-Man-(1->3)-[alpha-D-Man-(1->2)-alpha-D-Man-(1->6)]-alpha-D-Man-(1->6)]-beta-D-Man-(1->4)-beta-D-GlcNAc-(1->4)-beta-D-GlcNAc)-L-asparaginyl-[protein] + beta-D-glucose (RHEA:55988)
Pathways recorded on its proteins:
- Glycan metabolism; N-glycan degradation (5)

Swiss-Prot proteins (7 in 7 organisms):
- Arabidopsis thaliana (Mouse-ear cress): GCS1 (F4HTM3)
- Caenorhabditis elegans: mogs-1 (Q19426)
- Homo sapiens (Human): MOGS (Q13724)
- Mus musculus (Mouse): Mogs (Q80UM7)
- Rattus norvegicus (Rat): Mogs (O88941)
- Saccharomyces cerevisiae (strain ATCC 204508 / S288c) (Baker's yeast): CWH41 (P53008)
- Schizosaccharomyces pombe (strain 972 / ATCC 24843) (Fission yeast): SPAC6G10.09 (O14255)
